MNXR185952: reaction in the MetaNetX namespace

Reaction: S-ubi-N-term-specific-UCP-E2-L-cysteine (MNXM1091411) + N-Terminal amino acid (MNXM729030) = H(+) (MNXM1) + an [L-cysteine desulfurase] (MNXM6308) + N-terminal-ubiquitinyl-proteins (MNXM744331)
Mass and charge balanced.

The same reaction in each source database:
- ModelSEED rxn44820: N-Terminal amino acid + S-ubi-N-term-specific-UCP-E2-L-cysteine = L-Cysteine-Desulfurases + N-terminal-ubiquitinyl-proteins
